MNXR197535: reaction in the MetaNetX namespace

Reaction: 5-hydroxy-2-oxopentanoate (MNXM10310) = 2-oxopent-4-enoate (MNXM1364411) + H2O (WATER)
Mass and charge balanced.
Compounds:
- 5-hydroxy-2-oxopentanoate (MNXM10310; metacycM:CPD-9727), C5H7O4, charge -1, SMILES O=C([O-])C(=O)CCCO
- 2-oxopent-4-enoate (MNXM1364411; chebi:11641), C5H5O3, charge -1, SMILES C=CCC(=O)C(=O)[O-]
- H2O (WATER; mnx:WATER), H2O, charge 0, SMILES [H]O[H]

The same reaction in each source database:
- MetaCyc RXN-9168: 5-hydroxy-2-oxopentanoate => 2-oxopent-4-enoate + H2O
